# PyrR regulon

Organism: Staphylococcus aureus subsp. aureus N315
Source: RegPrecise 3
Regulator type: RNA regulatory element
Size: 8 genes in 1 operons
Method: comparative genomics reconstruction; positions are relative to the first gene's start codon

Regulated operons:
- pyrP-pyrB-pyrC-carA-carB-pyrF-pyrE-SA1049. Element: ACCCCTTTTAATTCA... at -216 (score 23.1). Genes: pyrP (SA1042): Uracil permease; pyrB (SA1043): Aspartate carbamoyltransferase (EC 2.1.3.2); pyrC (SA1044): Dihydroorotase (EC 3.5.2.3); carA (SA1045): Carbamoyl-phosphate synthase small chain (EC 6.3.5.5); carB (SA1046): Carbamoyl-phosphate synthase large chain (EC 6.3.5.5); pyrF (SA1047): Orotidine 5'-phosphate decarboxylase (EC 4.1.1.23); pyrE (SA1048): Orotate phosphoribosyltransferase (EC 2.4.2.10); SA1049: Conserved hypothetical protein.

Biological process: Pyrimidine metabolism
Effector: PyrR
Regulator family: RF00515
Regulog: PyrR - Staphylococcaceae
